CCR new strategies: Targeting the androgen receptor signaling pathway in metastatic prostate cancer
CCR new strategies: Targeting the androgen receptor signaling pathway in metastatic prostate cancer. Gerhardt Attard, et al. Clin Cancer Res. ;17(7):1649-1657. PMC3513706, F1

The hypothalamus-pituitary-gonadal axis controls androgen synthesis as part of a negative feedback loop. Luteinising hormone (LH) is released from the pituitary following stimulation by luteinizing hormone releasing hormone (LHRH) and stimulates testicular androgen production while adrenocorticotropic hormone (ACTH) secreted by the anterior pituitary stimulates the adrenal production. Androgens or alternative ligands bind to wild-type or mutant AR, causing dissociation from heat shock proteins (HSP) and translocation of the AR to the nucleus. The AR binds to androgen response elements on androgen responsive genes including TMPRSS2:ERG and PSA and coregulatory proteins are recruited for transcriptional activation. The 3 main structural components of the AR, the N-terminal domain (NTD), DNA-binding domain (DBD) and the ligand-binding domain (LBD) are shown separately. Strategies with marketing approval or in late stages of clinical development involve targeting of the LBD or androgens; other potential ligands exist. Microtubules may also be essential to AR function and could be disrupted with taxanes. More novel strategies involve targeting of the NTD or chaperone proteins.
